Relations of Homo sapiens IGHG4 in Comparative Toxicogenomics Database, through Pathway Commons
Pathway Commons computed the links between genes from records about chemicals. Many just mean that two genes share a chemical or a treatment in the cited papers.

IGHG4 has its state changed by ABCB1 [PMID 23896426, 25728017]; ABCG2 [PMID 23896426, 37660740]; ALAD [PMID 16341691, 19515364, 20510440, 23896426, 30025905, 30081045]; ALDH2 [PMID 23896426, 28212632]; ATOX1 [PMID 23896426, 32278528]; ATP7A [PMID 11350187, 14985339, 15467011, 15923132, 21336677, 23345593 and 5 more]; ATP7B [PMID 16549536, 23896426, 24368744, 24522273, 32278528]; BACH1 [PMID 23896426, 36096218]; CA1 [PMID 23720494, 23896426]; CLDN3 [PMID 23053666, 23896426]; CLDN4 [PMID 23053666, 23896426]; EGF [PMID 1374684, 1381348, 1502195, 2466336, 2833705, 7517665 and 121 more]; ESR1 [PMID 1374684, 1381348, 2466336, 2833705, 7517665, 7543144 and 121 more]; GCLC [PMID 23896426]; GCLM [PMID 23896426, 25728017]; GSTT1 [PMID 23896426, 25728017]; HECTD4 [PMID 23896426, 28212632]; HSPA1B [PMID 16513158, 23896426]; IFNA1 [PMID 16005709, 23896426]; IFNA13 [PMID 16005709, 23896426]; IFNG [PMID 19306086, 23896426]; IL1A [PMID 1502195, 9278552, 23896426]; IL1B [PMID 1502195, 23896426]; IL6 [PMID 16513158, 20471814, 21333594, 23896426]; LEP [PMID 10965932, 23896426].
IGHG4 has its state changed by MCOLN1 [PMID 20864526, 23896426]; MIR182 [PMID 22045813, 23896426]; MIR183 [PMID 22045813, 23896426]; MIR96 [PMID 22045813, 23896426]; MT1A [PMID 22995156, 23896426]; MT2A [PMID 20303360, 21328412, 22005883, 23896426]; MTHFR [PMID 23896426, 24583748]; MYL2 [PMID 23896426, 28212632]; NBDY [PMID 23720494, 23896426]; NGB [PMID 19154338, 23896426]; PPCDC [PMID 23720494, 23896426]; PSEN1 [PMID 21239495, 23896426]; SCO1 [PMID 21563821, 23896426]; SCO2 [PMID 21563821, 23345593, 23896426]; SELENBP1 [PMID 23720494, 23896426]; SLC11A2 [PMID 12388109, 19306086, 22562489, 23896426, 25483413, 28904291]; SLC30A1 [PMID 18615482, 23896426]; SLC30A2 [PMID 17065149, 17126599, 17349999, 19494234, 19496757, 23896426]; SLC30A3 [PMID 17349999, 23896426]; SLC30A5 [PMID 17234632, 23896426]; SLC30A8 [PMID 16984975, 23896426]; SLC31A1 [PMID 23896426, 25594011, 32278528]; SLC31A2 [PMID 23896426, 24522273]; SLC39A1 [PMID 11301334, 12888280, 14525987, 15322118, 17126599, 23896426 and 1 more]; SLC39A14 [PMID 23896426, 28904291].
IGHG4 has its state changed by SLC39A4 [PMID 12801924, 14709598, 15322118, 17126599, 17202136, 23896426]; SLC39A6 [PMID 12839489, 17126599, 18272141, 23896426]; SLC39A8 [PMID 18390834, 22345571, 23896426, 26102734, 34822840]; SLC47A1 [PMID 23896426, 27871888]; SLC47A2 [PMID 23896426, 27871888]; SLC4A7 [PMID 17687451, 23896426]; SLC8A1 [PMID 10329968, 23896426]; SMIM1 [PMID 23720494, 23896426]; STIM1 [PMID 23896426, 24953315]; TNF [PMID 7532385, 16513158, 19306086, 22345571, 23896426]; TRPC1 [PMID 23896426, 24953315]; TRPM7 [PMID 23896426, 30770447, 32080757]; TRPV5 [PMID 23896426, 23968883]; TRPV6 [PMID 21146870, 23896426, 23968883]; VDR [PMID 19515364, 20692022, 23433214, 23896426].
IGHG4 is affected by CGP 52608 [PMID 28238834]; Copper; Zinc deficiency; cadmium atom; lead(0); nickel atom.
IGHG4 is in a complex with RORA.